MIR4308 (Homo sapiens): relations recorded in Comparative Toxicogenomics Database

MIR4308 is affected by paraquat [PMID 25314302]; sodium arsenite [PMID 28972549].